Caption: The structure, source, and catabolism of myo-inositol. Intracellular myo-inositol is derived in three different ways: de novo synthesis, H+/myo-inositol transporter (HMIT)/Na+/myo-inositol transporter 1/2 (SMIT1/2)-mediated absorption, and dephosphorylation of inositol phosphates. De novo synthesis of myo-inositol from glucose is catalyzed by hexokinase, 1-d-myo-inositolphosphate synthase (MIPS), and inositol monophosphatase (IMPase) sequentially. Myo-inositol is catabolized by myo-inositol oxygenase (MIOX), a renal proximal tubule-specific enzyme, to generate d-glucuronic acid, which is further converted into xylitol via the glucuronate-xylulose (G-X) pathway. Xylitol is catabolized into d-xylulose-5-phosphate, which is involved in the pentose phosphate cycle. ALR1, aldehyde reductase; DGDC, dehydro-l-gulonate decarboxylase; DXR, d-xylulose reductase; GDH, l-gulonate dedydrogenase; LXR, l-xylulose reductase. [Partially adapted from Ref. ().]
Paper: Regulated cell death in cisplatin-induced AKI: relevance of myo-inositol metabolism. Fei Deng, et al. Am J Physiol Renal Physiol. 2021 Apr 1;320(4):F578-F595. PMC8083971, F5
Pathway figure: Regulated cell death in cisplatin-induced AKI: relevance of myo-inositol metabolism
